Regulon: MOCO_RNA_motif regulon
Species: Moritella sp. PE36
Database: RegPrecise 3
Biological process: Molybdopterin biosynthesis
Effector: Molybdenum
Regulator family: RF01055
Regulog: MOCO_RNA_motif - Psychromonadaceae/Aeromonadales
Regulator type: RNA regulatory element
Size: 1 genes in 1 operons
Method: comparative genomics reconstruction; positions are relative to the first gene's start codon

Regulated operons:
- moaA. Element: AATATTAATCAAACT... at -136 (score 85.4). Genes: moaA (PE36_12562): Molybdenum cofactor biosynthesis protein MoaA.
